PpGpp biosynthesis in Vibrio cholerae serotype O1 (strain M66-2)

Class: Purine metabolism

Sub-pathway: ppGpp from GTP
Step 2 of 2: Guanosine-5'-triphosphate,3'-diphosphate pyrophosphatase, gene gppA (VCM66_0289), UniProt C3LQR0, EC 3.6.1.40
  guanosine 3'-diphosphate 5'-triphosphate + H2O = guanosine 3',5'-bis(diphosphate) + phosphate + H(+) [RHEA:13073]
  Evidence for the pathway: by sequence model
